A KEGG ortholog group

Name of this ortholog: serpin B8
KEGG ortholog K13965
Symbol: SERPINB8

Genes in model organisms:
Homo sapiens (human): SERPINB8
Mus musculus (house mouse): Serpinb8
Rattus norvegicus (rat): Serpinb8
